ZIC4: pathway-derived functional interactions
Reactome functional interaction network. Organism: Homo sapiens.

ZIC4 is acted on by [expression control] CTBP2, TCF12.